Curated chemical-gene interactions, Comparative Toxicogenomics Database
Organism: Rattus norvegicus

Interactions in context:
- CYP2F4 protein results in increased abundance of the compound (PMID 15509722)

Compound: naphthalene 1,2-oxide (MeSH C042033)
